SymR regulon
Escherichia coli K-12 MG1655, RegulonDB 14.5

Encoded by: symR
Also called: RyjC; SymR
Regulator type: small RNA
Targets: 1 genes (0 activated, 1 repressed, 0 both)
Sequences: binding site in capitals, flanks in lower case

Regulated transcription units and genes:
- symE: symE, nucleoid-associated protein SymE
    repressor, site caggtatttaGCGCGGTGCGGATGTGCGCCAACACACCCGCATCGCTAATCACAATCACTATTCCTGGAGAATAGCAGTTATGACTgacacgcatt at -32.5 from the first gene; weak evidence (inferred from mutant phenotype). PMID 17462020
